Curated chemical-gene interactions, Comparative Toxicogenomics Database
Organism: Homo sapiens

The compound affects the expression of mRNA:
- HLA-F, HLA-K, MR1 (PMID 25811541)

The compound results in decreased activity of protein:
- ABCB11 (PMID 23956101)
- SLC15A1 (PMID 15846457)

The compound metabolite results in decreased expression of mRNA:
- CXCL8 (PMID 26528891)

Interactions in context:
- the compound inhibits the reaction [ABCB11 protein results in increased transport of Taurocholic Acid] (PMID 24014644)
- the compound inhibits the reaction [SLCO1B1 protein results in increased uptake of Atorvastatin] (PMID 23121773)
- SLCO1B1 gene SNP affects the metabolism of the compound (PMID 15961978)
- the compound inhibits the reaction [SLCO1B3 protein results in increased uptake of Atorvastatin] (PMID 23121773)
- the compound inhibits the reaction [SLCO2B1 protein results in increased uptake of Atorvastatin] (PMID 23121773)

Effects on cell and tissue processes:
- the compound results in increased apoptotic process, in Insulin-Secreting Cells, Cells, Cultured (PMID 15483097)
- the compound metabolite results in increased protein modification process, in Microsomes, Liver (PMID 26528891)

Compound: repaglinide (MeSH C072379)
